IMP biosynthesis via de novo pathway in Geobacillus thermodenitrificans (strain NG80-2)

Class: Purine metabolism

Sub-pathway: 5-amino-1-(5-phospho-D-ribosyl)imidazole from N(2)-formyl-N(1)-(5-phospho-D-ribosyl)glycinamide
Step 1 of 2: Phosphoribosylformylglycinamidine synthase subunit PurL, gene purL (GTNG_0243), UniProt A4IJX3, EC 6.3.5.3
  N(2)-formyl-N(1)-(5-phospho-beta-D-ribosyl)glycinamide + L-glutamine + ATP + H2O = 2-formamido-N(1)-(5-O-phospho-beta-D-ribosyl)acetamidine + L-glutamate + ADP + phosphate + H(+) [RHEA:17129]
  Location: Cytoplasm
  Evidence for the pathway: by sequence model
Step 1 of 2: Phosphoribosylformylglycinamidine synthase subunit PurQ, gene purQ (GTNG_0242), UniProt A4IJX2, EC 6.3.5.3, 3.5.1.2
  N(2)-formyl-N(1)-(5-phospho-beta-D-ribosyl)glycinamide + L-glutamine + ATP + H2O = 2-formamido-N(1)-(5-O-phospho-beta-D-ribosyl)acetamidine + L-glutamate + ADP + phosphate + H(+) [RHEA:17129]
  L-glutamine + H2O = L-glutamate + NH4(+) [RHEA:15889]
  Location: Cytoplasm
  Function: Part of the phosphoribosylformylglycinamidine synthase complex involved in the purines biosynthetic pathway. Catalyzes the ATP-dependent conversion of formylglycinamide ribonucleotide (FGAR) and glutamine to yield formylglycinamidine ribonucleotide (FGAM) and glutamate. The FGAM synthase complex is composed of three subunits. PurQ produces an ammonia molecule by converting glutamine to glutamate. PurL transfers the ammonia molecule to FGAR to form FGAM in an ATP-dependent manner. PurS interacts with PurQ and PurL and is thought to assist in the transfer of the ammonia molecule from PurQ to PurL.
  Evidence for the pathway: by sequence model
Step 2 of 2: Phosphoribosylformylglycinamidine cyclo-ligase, gene purM (GTNG_0245), UniProt A4IJX5, EC 6.3.3.1
  2-formamido-N(1)-(5-O-phospho-beta-D-ribosyl)acetamidine + ATP = 5-amino-1-(5-phospho-beta-D-ribosyl)imidazole + ADP + phosphate + H(+) [RHEA:23032]
  Location: Cytoplasm
  Evidence for the pathway: by sequence model
